Pathway figure: A probable signaling pathway of folic acid mediated modulation of inflammatory response in microglia cells
Paper: Folic Acid Is Able to Polarize the Inflammatory Response in LPS Activated Microglia by Regulating Multiple Signaling Pathways. Antonia Cianciulli, et al. Mediators Inflamm. 2016;2016:5240127. PMC5055986, F7
Automatic matches of the figure's words to Homo sapiens gene names (unchecked): SOCS1, SOCS3, IL16

Caption: Schematic representation of a probable signaling pathway of folic acid mediated modulation of inflammatory response in microglia cells. (a) LPS activated BV-2 cells increases the expression of proinflammatory cytokines by MAPK phosphorylation and NF-κB activation. The phosphorylation of IKK induces proteasomal degradation of IκB-α, enabling the active form of NF-κB to translocate into the nucleus and induce IL-1β, TNF-α, and iNOS expression. Alternatively, NF-κB is also activated by MAPK phosphorylation triggered by LPS treatment. (b) The folic acid pretreatment of LPS stimulated cells induces p38 MAPK phosphorylation leading to the upregulation of IL-10 production, selectively reduced in presence of p38 pharmacological inhibitor SB203580. IL-10 overproduction increases SOCS expression. Finally, SOCS proteins bind NF-κB and suppress its activation.
